Reaction catalysed:
- L-alpha-phenylglycine + acetyl-CoA = N-acetyl-L-alpha-phenylglycine + CoA + H(+)
Rhea reactions: L-alpha-phenylglycine + acetyl-CoA = N-acetyl-L-alpha-phenylglycine + CoA + H(+) (RHEA:52680)

Swiss-Prot proteins (2 in 2 organisms):
- Chryseobacterium sp. (strain 5-3B): natA (W0SLW8)
- Escherichia coli (strain K12): mnaT (P76112)

This is EC 2.3.1.331, phenylglycine N-acetyltransferase.
Class: Transferases (EC 2.-.-.-) > Acyltransferases (EC 2.3.-.-) > Transferring groups other than amino-acyl groups (EC 2.3.1.-)
Comments:
- The enzyme has been isolated from the bacterium Chryseobacterium sp. 5-3B.
- Reduced activity has been observed with L-2-phenylglycine methyl ester, L-2-chlorophenylglycine and L-4-hydroxyphenylglycine.
